EC 4.1.99.20: 3-amino-4-hydroxybenzoate synthase

Other names: 3,4-AHBA synthase
Class: Lyases (EC 4.-.-.-) > Carbon-carbon lyases (EC 4.1.-.-) > Other carbon-carbon lyases (EC 4.1.99.-)
Reaction catalysed:
- 2-amino-4,5-dihydroxy-6-oxo-7-(phosphooxy)heptanoate = 3-amino-4-hydroxybenzoate + phosphate + 2 H2O + H(+)
Rhea reactions: 2-amino-4,5-dihydroxy-6-oxo-7-(phosphooxy)heptanoate = 3-amino-4-hydroxybenzoate + phosphate + 2 H2O + H(+) (RHEA:26317)
Comments:
- The reaction is suggested to take place in several steps.
- Schiff base formation, double bond migration and dephosphorylation followed by ring opening and closing to form a pyrrolidine ring, and finally dehydration to form the product 3-amino-4-hydroxybenzoate.
- In the bacterium Streptomyces griseus the enzyme is involved in biosynthesis of grixazone, a yellow pigment that contains a phenoxazinone chromophore.
- Formerly EC 4.3.3.n1.
Cofactors recorded on its proteins: Mn(2+) (2), Co(2+) (1), Fe(2+) (1), Mg(2+) (1)

Swiss-Prot proteins (2 in 2 organisms):
- Streptomyces griseus: griH (A0JC76)
- Streptomyces griseus subsp. griseus (strain JCM 4626 / CBS 651.72 / NBRC 13350 / KCC S-0626 / ISP 5235): griH (B1VTI7)
